References for The Aromatic Amphipathic Alpha-helical Peptide-Ion Channel (AAAP-IC) Family (TC 1.D.151)
============================================================

Kabelka, I. and R. Vácha. (2021). Advances in Molecular Understanding of α-Helical Membrane-Active Peptides. Acc Chem Res 54: 2196-2204.
Shigedomi, K., S. Osada, M. Jelokhani-Niaraki, and H. Kodama. (2021). Systematic Design and Validation of Ion Channel Stabilization of Amphipathic α-Helical Peptides Incorporating Tryptophan Residues. ACS Omega 6: 723-732.